Regulated entity: MDK
Type: protein
Organism: Homo sapiens
Identifier: P21741
Protein name: Midkine

Curated causal relations that act on it:
- all-trans-retinoic acid (small molecule) increases the expression of MDK (indirect).
  Evidence (PMID 20431264; Homo sapiens): MK expression is induced by retinoic acid, and the promoter region has a functional retinoic acid-responsive element.
- gemcitabine (chemical) increases the expression of MDK (indirect).
  Evidence (PMID 21632553; Homo sapiens, PANC-1 cell): Indeed, we found that MK mRNA expression is dose-dependently induced by gemcitabine in chemoresistant PDAC cells (Fig. 2B, top).
- heparin (chemical) up-regulates the activity of MDK by binding.
  Evidence (PMID 20431264; Homo sapiens): Midkine is a heparin-binding cytokine or a growth factor with a molecular weight of 13 kDa. Midkine binds to oversulfated structures in heparan sulfate and chondroitin sulfate. The midkine receptor is a molecular complex containing proteoglycans. Midkine promotes migration, survival and other activities of target cells. Midkine has about 50% sequence identity with pleiotrophin.
- CTNNB1 (Catenin beta-1) increases the expression of MDK by transcriptional regulation.
  Evidence (PMID 26550177; Homo sapiens, glioma cell): Midkine, also known as neurite growth-promoting factor 2 (NEGF2), plays an important role in cell proliferation, apoptosis and differentiation. Recent studies have shown that Midkine is up-regulated in several types of human cancers. In the present study, we found that Wnt3a administration or transfection of a constitutively activated β-catenin promoted Midkine expression in glioma cells. We further identified a TCF/LEF binding site, with which beta-catenin interacts, on the proximal promoter region of Midkine gene, by luciferase reporter and chromatin immunoprecipitation assays. Thus, our results suggest a previously unknown Wnt/β-catenin/Midkine molecular network controlling glioma development.β-catenin binding to the promoter region of Midkine
- HIF1A (Hypoxia-inducible factor 1-alpha) increases the expression of MDK by transcriptional regulation.
  Evidence (PMID 20431264; Homo sapiens): Hypoxia induces MK expression through the binding of hypoxia inducible factor-1α (HIF-1α) to a hypoxia responsive element in the MK promoter.
- RAR (protein family: RARA, RARB, RARG) increases the expression of MDK by transcriptional regulation.
  Evidence (PMID 20431264; Homo sapiens): MK expression is induced by retinoic acid, and the promoter region has a functional retinoic acid-responsive element.
- NR3C1 (Glucocorticoid receptor) represses the expression of MDK by transcriptional regulation.
  Evidence (PMID 20431264; Homo sapiens): Glucocorticoid suppresses MK expression through its nuclear receptor."